Pathway figure: Cell Wall-Related Biochemical Pathways Active in Mature Trichomes.(A) Synthesis of monosaccharides required for cell wall biosynthesis
Paper: Transcriptome Analysis of Arabidopsis Wild-Type and gl3–sst sim Trichomes Identifies Four Additional Genes Required for Trichome Development. M. David Marks, et al. Mol Plant. 2009 Jul;2(4):803-822. PMC2713768, F2

Caption: Cell Wall-Related Biochemical Pathways Active in Mature Trichomes.(A) Synthesis of monosaccharides required for cell wall biosynthesis. Pathway was derived from a Mapman analysis ().(B) Synthesis of monolignols required for lignin biosynthesis. Pathway was derived from an AraCyc 4.5 analysis (). At all steps in both pathways, only the most highly expressed genes for each step are shown. Expression values (shown as a log10 derivative) are shown associated with predicted AGI gene identifiers.
